Pathway figure: The role of MyoF during skeletal muscle development
Paper: Myoferlin Regulates Wnt/β-Catenin Signaling-Mediated Skeletal Muscle Development by Stabilizing Dishevelled-2 Against Autophagy. Shunshun Han, et al. Int J Mol Sci. 2019 Oct;20(20):5130. PMC6829482, Figure 7
Candidate Homo sapiens genes, from OCR of the figure and alias matching: MYOF, APC, CTNNB1, MYOG

Caption: Model of the role of MyoF during skeletal muscle development. MyoF interacts with Dvl-2 to antagonize autophagy-mediated degradation, thereby activating the Wnt/β-catenin signaling pathway to regulate skeletal muscle development.
